MNXR133453: pantoate--beta-alanine ligase (AMP-forming)

Reaction: diphosphate (MNXM11) + Pantoyl-gamma-aminobutyric acid (MNXM168829) + AMP (MNXM728294) = 4-aminobutanoate (MNXM192) + ATP (MNXM3) + (R)-pantoate (MNXM593)
Mass and charge balanced.
EC numbers: 6.3.2.1 (pantoate--beta-alanine ligase (AMP-forming))

The same reaction in each source database:
- SABIO-RK 7763: ATP + 4-Aminobutanoate + (R)-Pantoate = Diphosphate + AMP + Pantoyl-gamma-aminobutyric acid
